Organism: Culex quinquefasciatus (Southern house mosquito) (Culex pungens)

Sub-pathway: L-methionine from S-methyl-5-thio-alpha-D-ribose 1-phosphate
Step 3 of 6: Enolase-phosphatase E1, gene CPIJ009638, UniProt B0WQG0, EC 3.1.3.77
  5-methylsulfanyl-2,3-dioxopentyl phosphate + H2O = 1,2-dihydroxy-5-(methylsulfanyl)pent-1-en-3-one + phosphate [RHEA:21700]
  Location: Cytoplasm. Nucleus
Step 4 of 6: Enolase-phosphatase E1, gene CPIJ009638, UniProt B0WQG0, EC 3.1.3.77
  5-methylsulfanyl-2,3-dioxopentyl phosphate + H2O = 1,2-dihydroxy-5-(methylsulfanyl)pent-1-en-3-one + phosphate [RHEA:21700]
  Location: Cytoplasm. Nucleus

Pathway: L-methionine biosynthesis via salvage pathway (amino-acid biosynthesis) in Culex quinquefasciatus (Southern house mosquito) (Culex pungens).
